sparc (ZFIN:ZDB-GENE-030131-9)
GO-CAM causal activity model. Organism: Danio rerio.

Annotated activities:
- sparc acts causally upstream of or within pharyngeal system development [mutant phenotype: PMID 18430553]
- sparc acts causally upstream of or within cartilage development [mutant phenotype: PMID 18430553]
- sparc acts causally upstream of or within otic vesicle formation [mutant phenotype: PMID 18430553]
- sparc acts causally upstream of or within semicircular canal morphogenesis [mutant phenotype: PMID 18430553]
- sparc acts causally upstream of or within erythrocyte differentiation [genetic interaction: PMID 23183322]
- sparc acts causally upstream of or within otolith morphogenesis [mutant phenotype: PMID 18784957]